Candidate Homo sapiens genes, from OCR of the figure and alias matching: EGFR, PTEN, GSK3B, APC, CTNNB1

Caption: Several ligands on the cell surface stimulate the production of PIP3 (phosphatidylinositol trisphosphate) by PI3K. These molecules act as a substrate for protein activation, including AKT. This protein phosphorylates GSK3, inhibiting its function (). The tumor suppressor gene PTEN blocks AKT activity by dephosphorylating PIP3 and PIK3 (). In addition, Akt can activate the IκB complex (IKK), which phosphorylates IκB, becoming an important stimulus for NFκB (). The NFkB is translocated to the nucleus, promoting the production of COX-2, an enzyme associated with angiogenesis, invasion, and metastasis (). A complex consisting of AXIN, APC, and GSK3 is responsible for the destruction and negative regulation of B-catenin (). The Wnt/β-catenin signaling pathway is related to cell proliferation, stem cell self-renewal, and cell differentiation (). When active and in accumulation, B-catenin is translocated to the nucleus. Cyclin D1 and C-myc are oncogenes associated with cell proliferation and differentiation. Previous publications demonstrated they are target genes for the Wnt/B-catenin signaling pathway (). T-box transcription factor protein 21 (TBX21)—also known as Tbet—is present in tumor cells, causing local immune response dysregulation and carcinogenesis (). GSK3 inhibition promotes increased Tbet transcription (). Previous reports demonstrated that GSK3 can cause PDL1 degradation by the proteasome pathway (). GSK3, Glycogen Synthase Kinase-3; PI3K, Phosphatidylinositol-3-kinase; AKT, protein kinase B; MAPK, Mitogen-Activated Protein Kinase; APC, Adenomatous polyposis coli; Axin, Axis inhibitor; NFκB, Nuclear factor-κ light chain enhancer of activated B cells; PTEN, Phosphatase and tensin homolog; COX-2, Cyclooxygenase-2; EGFR, Epidermal growth factor receptor; MyC, Myelocytomatosis—proto oncogene; Tbet, transcription factor T-box expressed in T cells; RAS, Rat sarcoma—oncogene; PD-L1, Programmed death-ligand 1.
Paper: Glycogen Synthase Kinase-3 Beta Expression Correlates With Worse Overall Survival in Non-Small Cell Lung Cancer—A Clinicopathological Series. Marclesson Alves, et al. Front Oncol. 2021;11:621050. PMC7985549, Figure 1
Pathway figure: Several ligands on the cell surface stimulate the production of PIP3 (phosphatidylinositol trisphosphate) by PI3K
